Lipopolysaccharide core heptose(II)-phosphate phosphatase (gene AIS, UniProt A1ADA4, HMDBP13775)

Organism: Escherichia coli APEC O1
EC: 3.1.3.-
Specific function: Catalyzes the dephosphorylation of heptose(II) of the outer membrane lipopolysaccharide core.
Domains: PGAM (PF00300)

Associated metabolites
Lipopolysaccharide

Pathways
lipopolysaccharide metabolism

Gene Ontology
Biological process: lipopolysaccharide metabolic process
Cellular component: periplasmic space
Molecular function: phosphatase activity

References
PMID 17293413